Adriamycin (cpd01151) in ModelSEED biochemistry

formula C27H30NO11, charge 1, mass 544.0; SMILES COc1cccc2c(O)c3c(c(O)c12)C(=O)C1=C(C[C@@](O)(C(=O)CO)C[C@@H]1O[C@H]1C[C@H]([NH3+])[C@H](O)[C@H](C)O1)C3=O; InChIKey XZTGINNGSQCYPR-TZSSRYMLSA-O

Synonyms: (1S,3S)-3,5,12-trihydroxy-3-(hydroxyacetyl)-10-methoxy-6,11-dioxo-1,2,3,4,6,11-hexahydrotetracen-1-yl 3-azaniumyl-2,3,6-trideoxy-alpha-L-lyxo-hexopyranoside; 14-hydroxydaunomycin; 14-hydroxydaunorubicine; Doxorubicin; doxorubicin; doxorubicin cation

KEGG C01661; MetaCyc CPD-13973; ChEBI 64816; BiGG doxrbcn

Formed in:
- Daunomycin => Adriamycin (rxn04522)
- H2O [inside] + ATP [inside] + Adriamycin [inside] => ADP [inside] + Phosphate [inside] + H+ [inside] + Adriamycin [outside] (rxn18789, EC 3.6.3.44)
- NADPH + O2 + H+ + Daunomycin => H2O + NADP + Adriamycin (rxn39755)
- H+ [outside] + Adriamycin [inside] <=> H+ [inside] + Adriamycin [outside] (rxn50339)
- Adriamycin [inside] <=> Adriamycin [outside] (rxn50340)